EC 1.17.99.2: ethylbenzene hydroxylase

Reaction catalysed:
- ethylbenzene + A + H2O = (S)-1-phenylethanol + AH2
Other names: ethylbenzene dehydrogenase
Comments:
- Involved in the anaerobic catabolism of ethylbenzene by denitrifying bacteria.
- Ethylbenzene is the preferred substrate; the enzyme from some strains oxidizes propylbenzene, 1-ethyl-4-fluorobenzene, 3-methylpent-2-ene and ethylidenecyclohexane.
- Toluene is not oxidized.
- p-benzoquinone or ferrocenium can act as electron acceptor.
Class: Oxidoreductases (EC 1.-.-.-) > Acting on CH or CH2 groups (EC 1.17.-.-) > With other acceptors (EC 1.17.99.-)
Rhea reactions: ethylbenzene + A + H2O = (S)-1-phenylethanol + AH2 (RHEA:17897)
